Text mining of the figure suggests these Homo sapiens genes: PPY, PTEN, MTOR, BID, BAD, BAX

Caption: Proposed model for autophagy and metastasis mediated by mTOR signaling.
Paper: Activation of the mTOR signaling pathway in breast cancer MCF-7 cells by a peptide derived from Porphyra yezoensis. SU-JIN PARK, et al. Oncol Rep. 2015 Jan;33(1):19-24. PMC4254673, Figure 8
Pathway figure: Proposed model for autophagy and metastasis mediated by mTOR signaling
